Candidate Homo sapiens genes, from OCR of the figure and alias matching: SMAD7, SMURF2, SMAD4

Caption: TGF-β/Smad signaling pathway involved in radiation skin fibrosis. Adapted from "TGF-Beta Signaling Pathway", by BioRender.com (2020). Retrieved from https://app.biorender.com/biorender-templates
Paper: Deciphering the fibrotic process: mechanism of chronic radiation skin injury fibrosis. Yiren Wang, et al. Front Immunol. 2024;15(NA). PMC10902513, F2
Pathway figure: TGFB/Smad signaling pathway involved in radiation skin fibrosis
